CLK1 (CDC-like kinase 1)
Signalling relations curated in SPIKE. Organism: Homo sapiens.

Interacts with: SRSF3 (IP) [PMID 16713569]; SRSF2 (IP) [PMID 16713569]; SRSF1 (IP) [PMID 16189514]; SRSF6 (IP) [PMID 16189514]; PRPF4 (IP) [PMID 16189514]; PPIG (IP) [PMID 16189514]; PIAS4 (IP) [PMID 15383276, 16713569]; PTPN1 [PMID 10480872]; MBP (IP) [PMID 16713569]; UBL5 (IP) [PMID 16189514]; YWHAG [PMID 15324660]; GOLM1 (IP) [PMID 16169070]; U2AF2 (IP) [PMID 16713569]